Pathway figure: Se-Cys derivatives as mitochondria-targeted theranostic radioprotectors
Paper: Mitochondria-targeting organoselenium theranostic radioprotectors for simultaneous treatment and imaging of radiation-induced liver injury. Zifei Wu, et al. Theranostics. 2026;16(12). PMC13231995, S1
Automatic matches of the figure's words to Homo sapiens gene names (unchecked): IL17B, UHRF2, ABL2, RERE, GABPA, NFE2L2, KEAP1, CAT, CRAT, GPX2, GPX1, GPX4, HMOX1, SOD1, SOD2, SOD3

Caption: Schematic illustration of Se-Cys derivatives as mitochondria-targeted theranostic radioprotectors. Excessive ROS triggers deselenization of selenium-substituted heptamethine cyanine derivatives (Se-Cys), converting weakly fluorescent selenium-containing structures into strongly fluorescent non-selenium cyanines and releasing bioavailable selenium, while Se-Cy4 accumulates in mitochondria, enhances selenoprotein-mediated antioxidant defense, preserves mitochondrial redox homeostasis and activates the Keap1–Nrf2 pathway to mitigate radiation-induced liver injury
